Candidate Homo sapiens genes, from OCR of the figure and alias matching: EGF, EGFR, STAT3

Caption: Schematic illustration of the design and application of AE@NPs for enhanced PC treatment. (A) The design of ALA and ERL co-loaded nanoparticles (AE@NPs). (B) The action mechanisms of AE@NPs in PC cells. AE@NPs firstly entered cells via endocytosis and released ALA and ERL within PC cells. The released ALA could inhibit the activation of STAT, and ERL could inhibit the EGFR signal pathway. In addition, AE@NPs-induced upregulated ROS could activate p38-MAPK pathway. These effects collectively contributed to the enhanced cell-killing, anti-proliferation, and anti-metastasis effects of AE@NPs in PC cells.
Paper: Dual Targeting EGFR and STAT3 With Erlotinib and Alantolactone Co-Loaded PLGA Nanoparticles for Pancreatic Cancer Treatment. Shihui Bao, et al. Front Pharmacol. 2021;12:625084. PMC8017486, SCHEME 1
Pathway figure: The design and application of AE@NPs for enhanced PC treatment
